Reaction: UDP + quercetin 3,4'-di-O-beta-D-glucoside = UDP-alpha-D-glucose + quercetin 3-O-beta-D-glucoside
Mass and charge balanced.
Compounds:
- UDP (MNXM1102128; chebi:58223), C9H11N2O12P2, charge -3, SMILES O=C1C=CN([C@@H]2O[C@H](COP(=O)([O-])OP(=O)([O-])[O-])[C@@H](O)[C@H]2O)C(=O)N1
- quercetin 3,4'-di-O-beta-D-glucoside (MNXM1370966; chebi:131498), C27H30O17, charge 0, SMILES O=C1C(O[C@@H]2O[C@H](CO)[C@@H](O)[C@H](O)[C@H]2O)=C(C2=CC(O)=C(O[C@@H]3O[C@H](CO)[C@@H](O)[C@H](O)[C@H]3O)C=C2)OC2=CC(O)=CC(O)=C12
- UDP-alpha-D-glucose (MNXM1364019; chebi:58885), C15H22N2O17P2, charge -2, SMILES O=C1C=CN([C@@H]2O[C@H](COP(=O)([O-])OP(=O)([O-])O[C@H]3O[C@H](CO)[C@@H](O)[C@H](O)[C@H]3O)[C@@H](O)[C@H]2O)C(=O)N1
- quercetin 3-O-beta-D-glucoside (MNXM731494; chebi:144437), C21H19O12, charge -1, SMILES O=C1C(O[C@@H]2O[C@H](CO)[C@@H](O)[C@H](O)[C@H]2O)=C(C2=CC(O)=C(O)C=C2)OC2=C1C(O)=CC([O-])=C2

The same reaction in each source database:
- MetaCyc: UDP-alpha-D-glucose + quercetin-3-O-beta-D-glucoside => quercetin 3,4'-O-diglucoside + UDP
- ModelSEED: UDP-glucose + glucosyl 3-quercetin = UDP + quercetin 3,4'-O-diglucoside

Names: quercetin-4'-O-glucosyltransferase
EC numbers: 2.4.1
Source identifiers: MetaCyc RXN-13766, ModelSEED rxn43970
MetaNetX MNXR143868
